Gnai1 (MGI:MGI:95771)
Organism: Mus musculus
Type: Gene Ontology causal activity model

Annotated activities:
- Gnai1 has GTPase activity [author statement supported by traceable reference: PMID 2508088]
- Gnai1 acts causally upstream of or within G protein-coupled receptor signaling pathway [author statement supported by traceable reference: PMID 2508088]
- Gnai1 has protein binding; input Phf24 [physical interaction: PMID 25242222]
Other statements:
- Gnai1 (located in intracellular anatomical structure (part of neuron; part of nasal cavity)) [direct assay: PMID 16805845]